Pathway figure: Cerebrospinal Fluid Metabolome in Parkinson’s Disease and Multiple System Atrophy
Paper: Cerebrospinal Fluid Metabolome in Parkinson’s Disease and Multiple System Atrophy. Do Hyeon Kwon, et al. Int J Mol Sci. 2022 Feb;23(3):1879. PMC8836409, F1

Caption: Functional analysis of the metabolomic network of cerebrospinal fluid from Parkinson’s disease patients using the ingenuity pathway analysis (IPA) program. Non-predicted metabolomic network (A) and predicted metabolomic network (B). Red and green areas indicate upregulated and downregulated metabolites, respectively. Orange and blue areas indicate activation and suppression by IPA prediction, respectively. Prediction legends are provided from IPA (http://www.ingenuity.com, accessed on 16 January 2022).
